Pathway: GMP biosynthesis
Organism: Legionella pneumophila subsp. pneumophila (strain Philadelphia 1 / ATCC 33152 / DSM 7513)

Class: Purine metabolism

Sub-pathway: GMP from XMP (L-Gln route)
Step 1 of 1: GMP synthase [glutamine-hydrolyzing], gene guaA (lpg1722), UniProt Q5ZUS0, EC 6.3.5.2
  XMP + L-glutamine + ATP + H2O = GMP + L-glutamate + AMP + diphosphate + 2 H(+) [RHEA:11680]
  Evidence for the pathway: by sequence model
